N-(1-(3-chloro-4-hydroxyphenyl)-3-(1,1-dimethylethyl)-1H-pyrazol-5-yl)-N'-((2-((3-(2-((2-hydroxyethyl)thio)phenyl)-1,2,4-triazolo(4,3-a)pyridin-6-yl)thio)phenyl)methyl)-urea
organism not stated, Comparative Toxicogenomics Database, MeSH C569762

N-(1-(3-chloro-4-hydroxyphenyl)-3-(1,1-dimethylethyl)-1H-pyrazol-5-yl)-N'-((2-((3-(2-((2-hydroxyethyl)thio)phenyl)-1,2,4-triazolo(4,3-a)pyridin-6-yl)thio)phenyl)methyl)-urea results in decreased activity of protein:
- CYP2C9, CYP3A4 (PMID 21888439)

Interactions in context:
- N-(1-(3-chloro-4-hydroxyphenyl)-3-(1,1-dimethylethyl)-1H-pyrazol-5-yl)-N'-((2-((3-(2-((2-hydroxyethyl)thio)phenyl)-1,2,4-triazolo(4,3-a)pyridin-6-yl)thio)phenyl)methyl)-urea binds to and results in decreased activity of MAPK14 protein (PMID 21888439)
